Reaction: L-glutamate:NAD+ oxidoreductase (deaminating)
KEGG reaction R00243

## Equation
L-Glutamate + NAD+ + H2O <=> 2-Oxoglutarate + Ammonia + NADH + H+

## Compounds
* H2O (C00001, H2O)
* NAD+ (C00003, C21H28N7O14P2)
* NADH (C00004, C21H29N7O14P2)
* Ammonia (C00014, NH3)
* L-Glutamate (C00025, C5H9NO4)
* 2-Oxoglutarate (C00026, C5H6O5)
* H+ (C00080, H)

## Substrate-product pairs
* NAD+ / NADH (RC00001)
* L-Glutamate / 2-Oxoglutarate (RC00006)
* Ammonia / L-Glutamate (RC02799)

## Pathways
* Arginine biosynthesis (map00220)
* Alanine, aspartate and glutamate metabolism (map00250)
* Taurine and hypotaurine metabolism (map00430)
* Nitrogen metabolism (map00910)
* Metabolic pathways (map01100)
* Microbial metabolism in diverse environments (map01120)

## Enzymes
* glutamate synthase (NADH) (EC 1.4.1.14)
* glutamate dehydrogenase (NAD+) (EC 1.4.1.2)
* glutamate dehydrogenase [NAD(P)+] (EC 1.4.1.3)

## Orthologs
* glutamate dehydrogenase (gudB, rocG, K00260)
* glutamate dehydrogenase (NAD(P)+) (GLUD1_2, gdhA, K00261): human GLUD1, GLUD2; Arabidopsis GDH3, GDH2, GDH1
* glutamate dehydrogenase (GDH2, K15371): budding yeast GDH2

## Comment
* NADPH (ec 1.4.1.3 and 1.4.1.4, see R00248)
* two-step reaction (see R13714+R13715)

## Cross-references
* RHEA: 15136
